# Tyrosine-protein kinase Lck (LCK, UniProt P06239)

Organism: Homo sapiens
EC: 2.7.10.2

## Regulation
[T cell receptor:T-cell surface glycoprotein CD3] activates (+) Tyrosine-protein kinase Lck

## Function
Tyrosine kinase that plays an essential role for the selection and maturation of developing T-cell in the thymus and in mature T-cell function. Is constitutively associated with the cytoplasmic portions of the CD4 and CD8 surface receptors and plays a key role in T-cell antigen receptor(TCR)-linked signal transduction pathways. Association of the TCR with a peptide antigen-bound MHC complex facilitates the interaction of CD4 and CD8 with MHC class II and class I molecules, respectively, and thereby recruits the associated LCK to the vicinity of the TCR/CD3 complex. LCK then phosphorylates tyrosines residues within the immunoreceptor tyrosines-based activation motifs (ITAMs) in the cytoplasmic tails of the TCRgamma chains and CD3 subunits, initiating the TCR/CD3 signaling pathway. In addition, contributes to signaling by other receptor molecules. Associates directly with the cytoplasmic tail of CD2, and upon engagement of the CD2 molecule, LCK undergoes hyperphosphorylation and activation. Also plays a role in the IL2 receptor-linked signaling pathway that controls T-cell proliferative response. Binding of IL2 to its receptor results in increased activity of LCK. Is expressed at all stages of thymocyte development and is required for the regulation of maturation events that are governed by both pre-TCR and mature alpha beta TCR